Pathway: siroheme biosynthesis
Organism: Psychrobacter cryohalolentis (strain ATCC BAA-1226 / DSM 17306 / VKM B-2378 / K5)

Class: Porphyrin-containing compound metabolism

Sub-pathway: precorrin-2 from uroporphyrinogen III
Step 1 of 1: Siroheme synthase, gene cysG (Pcryo_1397), UniProt Q1QAX7, EC 2.1.1.107, 1.3.1.76, 4.99.1.4
  uroporphyrinogen III + 2 S-adenosyl-L-methionine = precorrin-2 + 2 S-adenosyl-L-homocysteine + H(+) [RHEA:32459]
  precorrin-2 + NAD(+) = sirohydrochlorin + NADH + 2 H(+) [RHEA:15613]
  siroheme + 2 H(+) = sirohydrochlorin + Fe(2+) [RHEA:24360]
  Evidence for the pathway: by sequence model

Sub-pathway: sirohydrochlorin from precorrin-2
Step 1 of 1: Siroheme synthase, gene cysG (Pcryo_1397), UniProt Q1QAX7, EC 2.1.1.107, 1.3.1.76, 4.99.1.4
  uroporphyrinogen III + 2 S-adenosyl-L-methionine = precorrin-2 + 2 S-adenosyl-L-homocysteine + H(+) [RHEA:32459]
  precorrin-2 + NAD(+) = sirohydrochlorin + NADH + 2 H(+) [RHEA:15613]
  siroheme + 2 H(+) = sirohydrochlorin + Fe(2+) [RHEA:24360]
  Function: Multifunctional enzyme that catalyzes the SAM-dependent methylations of uroporphyrinogen III at position C-2 and C-7 to form precorrin-2 via precorrin-1. Then it catalyzes the NAD-dependent ring dehydrogenation of precorrin-2 to yield sirohydrochlorin. Finally, it catalyzes the ferrochelation of sirohydrochlorin to yield siroheme.
  Evidence for the pathway: by sequence model

Sub-pathway: siroheme from sirohydrochlorin
Step 1 of 1: Siroheme synthase, gene cysG (Pcryo_1397), UniProt Q1QAX7, EC 2.1.1.107, 1.3.1.76, 4.99.1.4
  uroporphyrinogen III + 2 S-adenosyl-L-methionine = precorrin-2 + 2 S-adenosyl-L-homocysteine + H(+) [RHEA:32459]
  precorrin-2 + NAD(+) = sirohydrochlorin + NADH + 2 H(+) [RHEA:15613]
  siroheme + 2 H(+) = sirohydrochlorin + Fe(2+) [RHEA:24360]
  Function: Multifunctional enzyme that catalyzes the SAM-dependent methylations of uroporphyrinogen III at position C-2 and C-7 to form precorrin-2 via precorrin-1. Then it catalyzes the NAD-dependent ring dehydrogenation of precorrin-2 to yield sirohydrochlorin. Finally, it catalyzes the ferrochelation of sirohydrochlorin to yield siroheme.
  Evidence for the pathway: by sequence model
